PYDC2-AS1 (Homo sapiens): relations recorded in Comparative Toxicogenomics Database

PYDC2-AS1 is affected by aflatoxin B1 [PMID 30157460]; benzo[a]pyrene [PMID 30157460].